RbkR regulon
Pyrobaculum calidifontis JCM 11548, RegPrecise 3

Biological process: Riboflavin biosynthesis
Effector: Flavin mononucleotide
Regulator family: [Other]
Regulator locus tag: Pcal_1071
Regulog: RbkR - Thermoproteales
Regulator type: Transcription factor
Size: 4 genes in 3 operons
Method: comparative genomics reconstruction; positions are relative to the first gene's start codon

Regulated operons:
Operon ribB
  Sites: TGTAAAAAATAGTTTACA at -51 (score 6.1); CCTCACCTAGAGTTGACA at -19 (score 3.9)
  ribB (Pcal_1121): 3,4-dihydroxy-2-butanone 4-phosphate synthase
Operon arfB
  Site: TGTAAACTCTTGGAGACT at -50 (score 4.2)
  arfB (Pcal_1124): Formamide hydrolase
Operon arfA-arfC
  Site: AGTCTCCAAGAGTTTACA at -54 (score 4.2)
  arfA (Pcal_1123): GTP cyclohydrolase III (EC 3.5.4.29)
  arfC (Pcal_1122): 2,5-diamino-6-ribosylamino-4(3H)-pyrimidinone 5'-phosphate reductase
